ModelSEED model template for microbial. Each reaction is followed by the functional roles that bring it into a model.

L-Glutamate <=> D-Glutamate (rxn00193; conditional)
  requires: Glutamate racemase (EC 5.1.1.3)
H2O + O2 + D-Glutamate <=> NH3 + 2-Oxoglutarate + H2O2 (rxn00210; conditional)
L-Glutamine <=> D-Glutamine (rxn00417; conditional)
H2O + D-Glutamine <=> NH3 + D-Glutamate (rxn01153; conditional)
D-Glutamate <=> H2O + 5-Oxo-D-proline (rxn01157; conditional)
ATP + L-Alanine + UDP-MurNAc => ADP + Phosphate + H+ + UDP-N-acetylmuramoyl-L-alanine (rxn02286; conditional)
  requires: UDP-N-acetylmuramate--alanine ligase (EC 6.3.2.8)
ATP + D-Glutamate + UDP-N-acetylmuramoyl-L-alanine => ADP + Phosphate + H+ + UDP-N-acetylmuramoyl-L-alanyl-D-glutamate (rxn02008; conditional)
  requires: UDP-N-acetylmuramoylalanine--D-glutamate ligase (EC 6.3.2.9)

The pathway above is D-Glutamine and D-glutamate metabolism.